MIR5093 (Homo sapiens): relations recorded in Comparative Toxicogenomics Database

MIR5093 is affected by bisphenol A [PMID 31601247].